Pathway: glycerophospholipid metabolism
Organism: Xylella fastidiosa (strain 9a5c)

Class: Membrane lipid metabolism

Member: Glycerol-3-phosphate dehydrogenase [NAD(P)+], gene gpsA (XF_1802), UniProt Q9PCH7, EC 1.1.1.94
  dihydroxyacetone phosphate + NADH + H(+) => sn-glycerol 3-phosphate + NAD(+) [RHEA:11092]
  dihydroxyacetone phosphate + NADPH + H(+) => sn-glycerol 3-phosphate + NADP(+) [RHEA:11096]
  Location: Cytoplasm
  Evidence for the pathway: by sequence model
